MNXR112016: R08471

Reaction: acronycine (MNXM10564) = 1,3-dihydroxy-N-methylacridone (MNXM2452)
Not balanced or not checked.

The same reaction in each source database:
- KEGG R08471: 1,3-Dihydroxy-N-methylacridone <=> Acronycine
- ModelSEED rxn12116 (R08471): 1,3-Dihydroxy-N-methylacridone = Acronine
